A KEGG ortholog group

Functional classification:
* KEGG Orthology (KO) > Brite Hierarchies > Protein families: signaling and cellular processes > Ion channels
* Ion channels > Voltage-gated cation channels > Potassium channel, voltage-gated (Kv)

The ortholog described above: potassium voltage-gated channel Shaker-related subfamily A member 3
KEGG ortholog K04876
Symbol: KCNA3, KV1.3

Genes in model organisms:
* Homo sapiens (human): KCNA3
* Mus musculus (house mouse): Kcna3
* Rattus norvegicus (rat): Kcna3
* Danio rerio (zebrafish): kcna3a, 100330283

Cross-references:
* GO: 0005249
* TC: 1.A.1.2.4

References:
* Jang SH et al. Nuclear localization and functional characteristics of voltage-gated potassium channel Kv1.3. J Biol Chem 290:12547-57 (2015) doi:10.1074/jbc.M114.561324
